# The Lettuce Infectious Yellows Virus P5 (LIYV-P5) Family (TC 9.B.308)

Transporter Classification Database family. Class 9: Incompletely Characterized Transport Systems; subclass 9.B: Putative transport proteins.

The Lettuce Infectious Yellows Virus P5 (LIYV-P5) Family The LIYV P5 protein is 39 aas long and has 1 TMS. It is part of the conserved quintuple gene block in the family Closteroviridae. The LIYV P5 protein is an endoplasmic reticulum (ER)-localized integral transmembrane protein. The knockout LIYV mutant presented reduced symptom severity and virus accumulation in Nicotiana benthamiana or lettuce plants, indicating its importance in efficient virus infection. P5, as well as its ortholog P6, encoded by Citrus tristeza virus (CTV) and another ER-localized protein encoded by LIYV RNA1, were found to cause cell death when expressed in N. benthamiana plants from a TMV vector, and it induced ER stress as well as the unfolded protein response (UPR) (Qiao et al. 2018). Several putative orthologues in different viruses are mentioned by Qiao et al. 2018, and these are presented in this family, although most of them show minimal sequence similarity.